Curated chemical-gene interactions, Comparative Toxicogenomics Database
Organism: Rattus norvegicus

Interactions in context:
- [the compound results in decreased activity of CYP1B1 protein] which results in decreased activity of dibenzo(a,l)pyrene (PMID 17961608)
- [the compound results in decreased activity of CYP1B1 protein] which results in decreased susceptibility to dibenzo(a,l)pyrene (PMID 17961608)

Compound: 2,4,3',5'-tetramethoxystilbene (MeSH C440850)
